IGF-IR downstream signal transduction
Targeting insulin-like growth factor axis in hepatocellular carcinoma. Jennifer Wu, et al. J Hematol Oncol. 2011;4:30-30. PMC3141798, F2

IGF-IR downstream signal transduction. The activated IGF-IR initiates signalling through two separate connections, the insulin receptor substrate (IRS) and the Shc proteins. Both IRS and Shc proteins can in turn activate both MAP Kinase (MAPK) and PI3 kinase (PI3K) pathways. MAPK pathway leads to activation of Ras and then ERK, and PI3K pathway activates AKT/mTOR, both then stimulate signals for mitogens.
